Complex: c-Src immune complex
Species: Mus musculus
Database: CORUM
Description: The authors propose that the role of this complex is to sequester a pool of activated ERK1/2 in the cytosol for the phosphorylation of FAK and paxillin at focal adhesions.
Functions: cell migration; response to gonadotropin-releasing hormone
Cell line: LbetaT2 cells
Purification: coimmunoprecipitation; fluorescence microscopy
Reference: PMID 19628583

Subunits (14):
- Cav1 (caveolin 1, caveolae protein): Caveolin-1
- Gnrhr (gonadotropin releasing hormone receptor): Gonadotropin-releasing hormone receptor
- Ksr1 (kinase suppressor of ras 1): Kinase suppressor of Ras 1
- Mapk1 (mitogen-activated protein kinase 1): Mitogen-activated protein kinase 1
- Mapk3 (mitogen-activated protein kinase 3): Mitogen-activated protein kinase 3
- Prkca (protein kinase C, alpha): Protein kinase C alpha type
- Prkcd (protein kinase C, delta): Protein kinase C delta type
- Prkce (protein kinase C, epsilon): Protein kinase C epsilon type
- Ptk2 (PTK2 protein tyrosine kinase 2): Focal adhesion kinase 1
- Pxn (paxillin): Paxillin
- Src (src proto-oncogene, non-receptor tyrosine kinase): Neuronal proto-oncogene tyrosine-protein kinase Src
- Tuba1a (tubulin, alpha 1A): Tubulin alpha-1A chain
- Tuba1b (tubulin, alpha 1B): Tubulin alpha-1B chain
- Vcl (vinculin): Vinculin
